Relations of Homo sapiens SOCS3 in Comparative Toxicogenomics Database, through Pathway Commons
This database curates links between chemicals and genes. Its gene-to-gene pairs are inferred by rule, often only because both genes are linked to the same chemical, so the cited papers may not show a direct effect.

SOCS3 changes the state of AKT1 [PMID 32062438]; IL6 [PMID 7510216, 7512451, 8140422, 8626374, 8662795, 31748929]; MAPK1 [PMID 32062438]; MAPK3 [PMID 32062438]; TNF [PMID 31748929].
SOCS3 controls expression of JAK1 [PMID 29031523]; STAT1 [PMID 29031523]; TYK2 [PMID 29031523].
SOCS3 has its expression controlled by AHR [PMID 31748929]; IL6 [PMID 25740948, 31748929]; IL6R; NOG [PMID 27188386]; NR1I2 [PMID 21127053]; PPARA [PMID 19710929]; STAT3 [PMID 10514492, 14712222, 15735721, 15950906, 16007214, 16081048 and 11 more]; SUV39H1 [PMID 32062438]; TGFB1 [PMID 21768398]; TNF [PMID 30547786].
SOCS3 has its state changed by ADIPOQ [PMID 16055089, 19081562]; AHR [PMID 31748929]; AKR1C3 [PMID 16055089, 19010312, 20036328]; BMP15 [PMID 16055089, 22366471]; BMP2 [PMID 16055089, 23313114]; CGA [PMID 16055089, 19501113, 20378682, 22451503]; CGB3 [PMID 8263139, 16055089, 18191855, 19368227, 20130263, 22429990 and 2 more]; CGB5 [PMID 8263139, 16055089, 18191855, 19368227, 20130263, 22429990 and 2 more]; CGB8 [PMID 8263139, 16055089, 18191855, 19368227, 20130263, 22429990 and 2 more]; COMT [PMID 15288375, 16055089]; CXCL8 [PMID 28238931, 31748929]; CYP19A1 [PMID 9435150, 16024248, 16030167, 16054388, 16055089, 16569475 and 4 more]; CYP1A1 [PMID 16055089, 31374317]; CYP2C19 [PMID 9714305, 16055089]; ESR1 [PMID 16055089, 16061840]; ESRRA [PMID 16055089, 20351196]; FGF8 [PMID 16055089]; FGF9 [PMID 16055089, 22798350]; FSHB [PMID 8263139, 16055089, 17028438, 18535249, 19081562, 19501113 and 12 more]; GDF9 [PMID 16055089, 22366471]; HSD17B1 [PMID 16054388, 16055089, 18855374]; HSD17B12 [PMID 16055089, 16166196, 17280614, 17641292]; HSD17B2 [PMID 16054388, 16055089]; HSD17B4 [PMID 16054388, 16055089]; HSD17B7 [PMID 16054388, 16055089].
SOCS3 has its state changed by HSPA1A [PMID 31730894, 31748929]; IGF1 [PMID 16055089, 17656051, 19081562, 21239528, 21315524, 22798350 and 2 more]; IGF2 [PMID 16055089, 24055520]; LHB [PMID 8263139, 16055089, 19394185, 23433069]; NAMPT [PMID 16055089, 23315983]; PRL [PMID 2943108, 12650681, 16055089]; SULT1E1 [PMID 16055089]; TGFB1 [PMID 16055089, 18635743]; TNF [PMID 16030167, 16055089].
SOCS3 is affected by (-)-demecolcine [PMID 23649840]; (S)-naringenin [PMID 23782265]; 17beta-estradiol [PMID 16055089, 18162529, 23373633, 25210133, 25575267, 31646340 and 1 more]; 2,3,7,8-tetrachlorodibenzodioxine [PMID 17407152, 18684927, 18691609, 19063610, 19578757, 19770486 and 5 more]; 3',5'-cyclic AMP [PMID 23782265]; 5-azacytidine [PMID 18443271]; 5-formyltetrahydrofolic acid [PMID 34953855]; 8-Br-cAMP [PMID 22079614]; Arsenic [PMID 18039032, 18414638, 32062438, 33736254, 35490796]; CH-223191 [PMID 31748929]; KT 5720 [PMID 21969073]; L-methionine [PMID 25712622]; LY294002 [PMID 25712622]; Lactic Acid [PMID 30851411]; Licochalcone B [PMID 33647349]; N(alpha)-methyl-L-tryptophan [PMID 31054353]; N-benzyloxycarbonyl-L-leucyl-L-leucyl-L-leucinal [PMID 23782265]; Resveratrol [PMID 21289251, 22748497, 23782265, 26432044]; S-(1,2-dichlorovinyl)-L-cysteine [PMID 35811015]; S-Adenosyl-L-methionine [PMID 35490796]; Salinomycin [PMID 32822738]; Vincristine [PMID 23649840]; Zinc deficiency [PMID 18593933]; all-trans-retinoic acid [PMID 15982314]; ammonium hexachloroplatinate [PMID 19110044].
SOCS3 is affected by antimycin A [PMID 33512557]; apigenin [PMID 23782265]; arsenite(3-) [PMID 31646340]; avobenzone [PMID 31016361]; belinostat [PMID 26272509]; benzene [PMID 15929907]; benzo[a]pyrene [PMID 21871943, 22228805, 22316170, 27901495, 31748929, 32062438]; bleomycin A5 [PMID 21040473]; bortezomib [PMID 20977926]; cadmium atom [PMID 31646340]; carbamazepine [PMID 25979313]; choline [PMID 25712622]; cisplatin [PMID 19833167, 21151649, 33545341]; colforsin daropate hydrochloride [PMID 23782265]; copper(II) sulfate [PMID 19549813]; crocidolite asbestos [PMID 18687144, 25757056]; dioxygen [PMID 19578757]; divanadium pentaoxide [PMID 17459161]; dorsomorphin [PMID 23782265, 27188386]; entinostat [PMID 26272509, 27188386]; fenthion [PMID 21538558]; flavone [PMID 23782265]; folic acid [PMID 35490796]; formaldehyde [PMID 20655997, 23649840]; fulvestrant [PMID 16055089, 31646340].
SOCS3 is affected by genistein [PMID 16055089]; hexadecanoic acid [PMID 30547786, 33736254]; hexamethylene diisocyanate [PMID 19110044]; hydrogen peroxide [PMID 20044591]; ibuprofen [PMID 17070997]; isoeugenol [PMID 21969073]; isoflavones [PMID 23782265]; lipopolysaccharide [PMID 18192897, 18453621, 22024136, 22169119, 22185406, 25613284 and 5 more]; malathion [PMID 32069766]; methotrexate [PMID 24449571]; methylarsonous acid [PMID 22108045]; methylisothiazolinone [PMID 31629900]; methylmercury chloride [PMID 28001369, 31378766]; naphthoquinone [PMID 23811387]; nickel atom [PMID 25583101]; nickel sulfate [PMID 16780908]; niclosamide [PMID 36318118]; oleic acid [PMID 30547786]; panobinostat [PMID 26272509, 27188386]; pesticide [PMID 21538558]; phenylmercury acetate [PMID 26272509, 27188386]; phorbol 13-acetate 12-myristate [PMID 23782265]; pirinixic acid [PMID 19710929]; polyphenol [PMID 21289251]; progesterone [PMID 21768398].
SOCS3 is affected by protein kinase inhibitor [PMID 28003376]; pyrimethamine [PMID 34953855]; quercetin [PMID 25712622]; rifampicin [PMID 21127053]; rofecoxib [PMID 17070997]; rolipram [PMID 23782265]; simvastatin [PMID 18453621]; sodium arsenite [PMID 15116095, 17224793, 26631322, 29301061, 36209798]; stattic [PMID 25740948]; sunitinib [PMID 31533062]; terbufos [PMID 21538558]; tofacitinib [PMID 25487280]; trichostatin A [PMID 24935251, 26272509, 27188386]; trimellitic anhydride [PMID 19110044]; valproic acid [PMID 22045034, 24383497, 24935251, 26272509, 27188386, 28001369 and 1 more]; vorinostat [PMID 26272509, 27188386].
SOCS3 is in a complex with ESR1; STAT3.